Phosphate acyltransferase (plsX, PA2969); also called Acyl-ACP phosphotransacylase, Acyl-[acyl-carrier-protein]--phosphate acyltransferase, Phosphate-acyl-ACP acyltransferase

Organism: Pseudomonas aeruginosa PAO1
Location: Cytoplasm.
General function: Involved in catalytic activity
Specific function: Catalyzes the reversible formation of acyl-phosphate (acyl-PO(4)) from acyl-[acyl-carrier-protein] (acyl-ACP). This enzyme utilizes acyl-ACP as fatty acyl donor, but not acyl-CoA

Reactions:
Glycerol 3-phosphate + Acyl-CoA <=> 1-Acyl-sn-glycerol 3-phosphate + Coenzyme A
Acyl-[acyl-carrier protein] + Glycerol 3-phosphate <=> 1-Acyl-sn-glycerol 3-phosphate + Acyl-carrier protein
Acyl-[acyl-carrier-protein] + Inorganic phosphate => acyl-phosphate + [acyl-carrier-protein]
Dodecanoyl-ACP (n-C12:0ACP) + Hydrogen ion + Phosphate => acyl carrier protein + Dodecanoly-phosphate (n-C12:0)
Hydrogen ion + cis-octadec-11-enoyl-[acyl-carrier protein] (n-C18:1) + Phosphate => acyl carrier protein + Octadecanoyl-phosphate (n-C18:1)
Hydrogen ion + Myristoyl-ACP (n-C14:0ACP) + Phosphate => acyl carrier protein + Tetradecanoyl-phosphate (n-C14:0)
Hydrogen ion + Octadecanoyl-ACP (n-C18:0ACP) + Phosphate => acyl carrier protein + Octadecanoyl-phosphate (n-C18:0)
Hydrogen ion + Palmitoyl-ACP (n-C16:0ACP) + Phosphate => acyl carrier protein + Hexadecanoyl-phosphate (n-C16:0)

Metabolites:
Coenzyme A; Dodecanoly-phosphate (n-C12:0); Glycerol 3-phosphate; Hexadecanoyl-phosphate (n-C16:0); Hydrogen ion; Inorganic phosphate; Octadecanoyl-phosphate (n-C18:0); Octadecanoyl-phosphate (n-C18:1); Phosphate; Tetradecanoyl-phosphate (n-C14:0)

Gene Ontology:
Function: catalytic activity
Process: carboxylic acid metabolic process; cellular metabolic process; fatty acid biosynthetic process; fatty acid metabolic process; metabolic process; monocarboxylic acid metabolic process; organic acid metabolic process; oxoacid metabolic process